multiple organisms: enzymatic reactions outside pathways, EC 7.2

Source: MetaCyc

Reactions:
- L-ascorbate + Fe3+ [out] => monodehydroascorbate radical + Fe2+ [out] (EC 7.2.1.3; RXN-15598)
   enzyme: ascorbate ferrireductase (transmembrane) [Homo sapiens], encoded by CYBRD1 (Q53TN4)
- Ni2+ [out] + ATP + H2O => Ni2+ + ADP + phosphate + H+ (EC 7.2.2.i; ABC-20-RXN)
   enzyme: nickel ABC transporter [Escherichia coli], encoded by nikD (b3479) + nikE (b3480) + nikB (b3477) + nikC (b3478) + nikA (b3476)
- Cd2+ + ATP + H2O => Cd2+ [out] + ADP + phosphate + H+ (EC 7.2.2.21; 3.6.3.3-RXN)
   enzyme: cadmium export, gene not recorded (protein cadmium translocating P-type ATPase)
   enzyme: cadmium/zinc-transporting ATPase [Arabidopsis thaliana], encoded by HMA3 (At4g30120)
   enzyme: Cd/Zn transporting ATPase, gene not recorded (protein cadmium/zinc-transporting P-type ATPase)
